Dieldrin
Plutella xylostella, Comparative Toxicogenomics Database, MeSH D004026

Interactions in context:
- RDL gene mutant form results in decreased susceptibility to Dieldrin (PMID 16813330)
